Release, Cytokine leads to Platelet activation, Increased
Key event relationship 2454, AOP-Wiki
Upstream event: Release, Cytokine
Downstream event: Platelet activation, Increased

Part of:
- Endothelial cell dysfunction leading to thromboinflammation (AOP 412)